Transport systems of one family in the Transporter Classification Database (Porters (uniporters, symporters, antiporters)).

Cell division protein, FtsW. May flip lipid II (involved in cell wall synthesis) across the cytoplasmic membrane. R145 and K153 in TMS 4 (of 10) are esesential for this transport activity (Mohammadi et al. 2014). There is some controversy about this transport function (Young 2014; Sham et al. 2014). See TC#2.A.66.4.3 for the alternative explanation.
Example: FtsW of E. coli (P0ABG4) [Bacteria]
Substrates: alpha-D-FucNAc4-(1->4)-beta-D-ManNAcA-(1->4)-D-GlcNAc-undecaprenyl diphosphate(3-)
Protein: ftsW (P0ABG4) - Probable peptidoglycan glycosyltransferase FtsW - Escherichia coli (strain K12) - 10 TMS - Cell inner membrane / Multi-pass membrane protein
PMIDs: 2509435, 1630901, 9278503, 16738553, 2197603, 9218774, 7961485, 9006034, 15919996

Rod shape determining protein, RodA. A proposed flippase for a lipid-linked disaccharide-pentapeptide cell wall precursor, but this proposal is controversial (Sham et al. 2014; Young 2014).
Example: RodA of E. coli (P0ABG7) [Bacteria]
Substrates: alpha-D-FucNAc4-(1->4)-beta-D-ManNAcA-(1->4)-D-GlcNAc-undecaprenyl diphosphate(3-)
Protein: mrdB (P0ABG7) - Peptidoglycan glycosyltransferase MrdB - Escherichia coli (strain K12) - 9 TMS - Cell inner membrane / Multi-pass membrane protein
PMIDs: 2644207, 8905232, 9278503, 16738553, 3316191, 15919996

Sporulation protein, SpoVE.
Example: SpoVE of Bacillus subtilis (P07373) [Bacteria]
Substrates: alpha-D-FucNAc4-(1->4)-beta-D-ManNAcA-(1->4)-D-GlcNAc-undecaprenyl diphosphate(3-)
Protein: spoVE (P07373) - Stage V sporulation protein E - Bacillus subtilis (strain 168) - 10 TMS - Cell membrane / Multi-pass membrane protein
PMIDs: 2115675, 3098901, 9384377, 8436954, 1391053

FtsW of 524 aas
Example: FtsW of Mycobacterium tuberculosis [Actinobacteria]
Substrates: alpha-D-FucNAc4-(1->4)-beta-D-ManNAcA-(1->4)-D-GlcNAc-undecaprenyl diphosphate(3-)
Protein: ftsW (X2BJI2) - Probable peptidoglycan glycosyltransferase FtsW - Mycobacterium bovis (strain ATCC BAA-935 / AF2122/97) - 10 TMS

FtsW of 361 aas
Example: FtsW of Hydrogenobacter thermophilus [Aquificae]
Substrates: alpha-D-FucNAc4-(1->4)-beta-D-ManNAcA-(1->4)-D-GlcNAc-undecaprenyl diphosphate(3-)
Protein: D3DFC8 - Bacterial cell division membrane protein - Hydrogenobacter thermophilus (strain DSM 6534 / IAM 12695 / TK-6) - 12 TMS

FtsW of 385 aas
Example: FtsW of Marinitoga piezophila [Thermotogae]
Substrates: alpha-D-FucNAc4-(1->4)-beta-D-ManNAcA-(1->4)-D-GlcNAc-undecaprenyl diphosphate(3-)
Protein: H2J7Z5 - Bacterial cell division membrane protein - Marinitoga piezophila (strain DSM 14283 / JCM 11233 / KA3) - 10 TMS

FtsW of 448 aas and 123 TMSs
Example: FtsW of Tropheryma whipplei (strain Twist) (Whipple's bacillus) [Actinobacteria]
Substrates: alpha-D-FucNAc4-(1->4)-beta-D-ManNAcA-(1->4)-D-GlcNAc-undecaprenyl diphosphate(3-)
Protein: Q83MP3 - Cell division protein FtsW - Tropheryma whipplei (strain Twist) (Whipple's bacillus) - 12 TMS

Chlamydiae
Example: MrdB of Chlamydophila psittaci (Chlamydia psittaci)
Protein: F4CH44 - Cell shape-determining protein MrdB - Chlamydophila psittaci (strain ATCC VR-125 / 6BC) - 11 TMS

Lipid flippase involved in cell envelope biogenesis, FtsW, of 456 aas and 10 TMSs (Bush et al. 2015).
Example: FtsW of Streptomyces coelicolor
Substrates: lipid
Protein: Q9ZBA6 - FtsW - Streptomyces coelicolor - 10 TMS

Rod shape-determining protein Rod, of 424 aas and 10 TMSs.
Example: RodA of Lacinutrix venerupis
Protein: WP_076734059.1 - rod shape-determining protein RodA - Lacinutrix venerupis - 10 TMS

Uncharacterized protein of 423 aas and 10 TMSs
Example: UP of Bacillus marisflavi
Protein: WP_082139284.1 - hypothetical protein - Bacillus marisflavi - 10 TMS

FtsW/RodA/SpoVE family cell cycle protein of 439 aas and 10 TM
Example: FtsW of Anaerobacillus alkalidiazotrophicus
Protein: WP_071389592.1 - FtsW/RodA/SpoVE family cell cycle protein - Anaerobacillus alkalidiazotrophicus - 10 TMS

The entry described above is The Bacterial Murein Precursor Exporter (MPE) Family (TC 2.A.103).